Pathway figure: Proposed mechanism for vitamin D’s action on the innate immune system
Paper: Vitamin D and molecular actions on the immune system: modulation of innate and autoimmunity. Diane L. Kamen, et al. J Mol Med (Berl). ;88(5):441-450. PMC2861286, F1
Candidate Homo sapiens genes, from OCR of the figure and alias matching: TLR2, TLR1, VDR
Candidate Mus musculus genes, from OCR of the figure and alias matching: Tlr2, Tlr1, Vdr

Caption: Proposed mechanism for vitamin D’s action on the innate immune system. Vitamin D is produced in the skin upon exposure to UVB radiation from the sun or obtained from vitamin D containing foods. Vitamin D is converted to its major circulating form, 25-hydroxyvitamin D (25(OH)D), by the liver 25-hydroxylase and to 1,25-dihydroxyvitamin D (1,25(OH)2D) by the kidney 1-alpha-hydroxylase for optimal intestinal absorption of calcium in the classic vitamin D pathway. In the non-classic pathway of the immune system, the circulating 25(OH)D is taken up by macrophages, neutrophils or epithelial cells at locations exposed to the external environment. The 25(OH)D is converted to 1,25 (OH)2D in the target cell to act as an autocrine hormone. The locally produced 1,25(OH)2D binds to its nuclear receptor (VDR) and binds to the promoter of genes containing the vitamin D response element (VDRE). In neutrophils, macrophages and epithelial cells, this results in increased production of uncleaved cathelicidin (hCAP18 in humans) which undergoes further cleavage to the active cathelicidin (LL37 in humans) which results in killing of microorganisms. Of note, invading microorganisms that trigger specific toll-like receptors (in this example, TLR 2/1) result in increased production of the VDR and 1-alpha-hydroxylase which allows for vitamin D to enhance the production of cathelicidin only in the presence of adequate 25(OH)D substrate (adapted from Ref. [])
